MNXR157729: Galactolipid galactosyltransferase(18:1(9Z)/16:3(6Z,9Z,12Z))

Reaction: Digalactosyl-diacylglycerol(18:1(9Z)/16:3(6Z,9Z,12Z)) (MNXM1092842) + 1,2-Diacyl-sn-glycerol (1-(9Z)-octadecenoyl,2-hexadecanoyl, 18:1(9Z)/16:0) (MNXM146745) = 1,2-Diacyl-3-O-galactosyl-sn-glycerol(18:1(9Z)/16:3(6Z,9Z,12Z)) (MNXM1093375) + Monogalactosyldiacylglycerol (1-(9Z)-octadecenoyl,2-hexadecanoyl, 18:1(9Z)/16:0) (MNXM146593)
Not balanced or not checked.
Compounds:
- Digalactosyl-diacylglycerol(18:1(9Z)/16:3(6Z,9Z,12Z)) (MNXM1092842; biggM:dgdg1819Z163n4)
- 1,2-Diacyl-sn-glycerol (1-(9Z)-octadecenoyl,2-hexadecanoyl, 18:1(9Z)/16:0) (MNXM146745; biggM:12dgr1819Z160)
- 1,2-Diacyl-3-O-galactosyl-sn-glycerol(18:1(9Z)/16:3(6Z,9Z,12Z)) (MNXM1093375; biggM:mgdg1819Z163n4)
- Monogalactosyldiacylglycerol (1-(9Z)-octadecenoyl,2-hexadecanoyl, 18:1(9Z)/16:0) (MNXM146593; biggM:mgdg1819Z160)

The same reaction in each source database:
- BiGG GGGT_OLE_HDTE_5_h (Galactolipid galactosyltransferase(18:1(9Z)/16:3(6Z,9Z,12Z))): 1,2-Diacyl-sn-glycerol (1-(9Z)-octadecenoyl,2-hexadecanoyl, 18:1(9Z)/16:0) + Digalactosyl-diacylglycerol(18:1(9Z)/16:3(6Z,9Z,12Z)) = Monogalactosyldiacylglycerol (1-(9Z)-octadecenoyl,2-hexadecanoyl, 18:1(9Z)/16:0) + 1,2-Diacyl-3-O-galactosyl-sn-glycerol(18:1(9Z)/16:3(6Z,9Z,12Z))
